4alpha-carboxy-5alpha-cholesta-8,24-dien-3beta-ol (cpd24533) in ModelSEED biochemistry

formula C28H43O3, charge -1, mass 428.0; SMILES CC(C)=CCC[C@@H](C)[C@H]1CC[C@H]2C3=C(CC[C@]12C)[C@@]1(C)CC[C@H](O)[C@@H](C(=O)[O-])[C@@H]1CC3; InChIKey JHIWIFRQJXLNEU-GSQAGGHASA-M

Synonyms: 4alpha-carboxyzymosterol

MetaCyc CPD-4702; ChEBI 143575

Formed in:
- O2 + 4alpha-formyl-5alpha-cholesta-8,24-dien-3beta-ol + NADH-P-OR-NOP <=> H2O + 4alpha-carboxy-5alpha-cholesta-8,24-dien-3beta-ol + NAD-P-OR-NOP (rxn26950, EC 1.14.13.72)
- NADPH + O2 + 4alpha-formyl-5alpha-cholesta-8,24-dien-3beta-ol => H2O + NADP + 4alpha-carboxy-5alpha-cholesta-8,24-dien-3beta-ol (rxn26951, EC 1.14.13.72)
- NADH + O2 + 4alpha-formyl-5alpha-cholesta-8,24-dien-3beta-ol => H2O + NAD + 4alpha-carboxy-5alpha-cholesta-8,24-dien-3beta-ol (rxn31044, EC 1.14.13.72)
- 3 O2 + 2 H+ + 4-methylzymosterol + 3 NADH-P-OR-NOP <=> 4 H2O + 4alpha-carboxy-5alpha-cholesta-8,24-dien-3beta-ol + 3 NAD-P-OR-NOP (rxn37748, EC 1.14.13.72)
- 3 NADPH + 3 O2 + 2 H+ + 4-methylzymosterol => 4 H2O + 3 NADP + 4alpha-carboxy-5alpha-cholesta-8,24-dien-3beta-ol (rxn37749, EC 1.14.13.72)
- 3 NADH + 3 O2 + 2 H+ + 4-methylzymosterol => 4 H2O + 3 NAD + 4alpha-carboxy-5alpha-cholesta-8,24-dien-3beta-ol (rxn37750, EC 1.14.13.72)
- O2 + H+ + 4alpha-formyl-5alpha-cholesta-8,24-dien-3beta-ol + 2 FERROCYTOCHROME-B5 <=> H2O + 4alpha-carboxy-5alpha-cholesta-8,24-dien-3beta-ol + 2 FERRICYTOCHROME-B5 (rxn44338)
- 3 O2 + 5 H+ + 4-methylzymosterol + 6 FERROCYTOCHROME-B5 <=> 4 H2O + 4alpha-carboxy-5alpha-cholesta-8,24-dien-3beta-ol + 6 FERRICYTOCHROME-B5 (rxn44662)
- O2 + H+ + 4alpha-formyl-5alpha-cholesta-8,24-dien-3beta-ol + 2 Fe(II)-[cytochrome b5] <=> H2O + 4alpha-carboxy-5alpha-cholesta-8,24-dien-3beta-ol + 2 Fe(III)-[cytochrome b5] (rxn52293)
- 3 O2 + 5 H+ + 4-methylzymosterol + 6 Fe(II)-[cytochrome b5] <=> 4 H2O + 4alpha-carboxy-5alpha-cholesta-8,24-dien-3beta-ol + 6 Fe(III)-[cytochrome b5] (rxn52395)
Consumed in:
- 4alpha-carboxy-5alpha-cholesta-8,24-dien-3beta-ol + NAD-P-OR-NOP <=> CO2 + 5alpha-cholesta-8,24-dien-3-one + NADH-P-OR-NOP (rxn26959, EC 1.1.1.170)
- NADP + 4alpha-carboxy-5alpha-cholesta-8,24-dien-3beta-ol <=> NADPH + CO2 + 5alpha-cholesta-8,24-dien-3-one (rxn26960, EC 1.1.1.170)
- NAD + 4alpha-carboxy-5alpha-cholesta-8,24-dien-3beta-ol <=> NADH + CO2 + 5alpha-cholesta-8,24-dien-3-one (rxn26961, EC 1.1.1.170)